Kcne1 (MGI:MGI:96673)
Organism: Mus musculus
Type: Gene Ontology causal activity model

Annotated activities:
- Kcne1 acts causally upstream of or within epithelial cell maturation [mutant phenotype: PMID 11223304]
- Kcne1 acts causally upstream of or within regulation of heart rate by cardiac conduction (occurs in heart ventricle) [mutant phenotype: PMID 14561835]
- Kcne1 acts causally upstream of or within heart contraction [mutant phenotype: PMID 14561835]
Other statements:
- Kcne1 (located in apical plasma membrane) [direct assay: PMID 11223304]